Organism: Arabidopsis thaliana
Source: PlantGSEA

Genes (29):
ACD6, AT1G23650, AT1G23850, AT3G16530, AT4G38550, AT5G05750, AT5G10760, AT5G42530, BGL2, BGLU18, CBP60G, CP33, CYP79B2, DMR6, GRP-3, GSTF2, GSTF3, LCR67, PCC1, PDF1.2, PGY1, PLA2A, PNP-A, PR1, PR4,
SAP7, SDR3, WRKY54, YLS5

Repressed in 1C4NWP (TableS3 PubmedID:16115070)

Set: DELESSERT_1C4NWP_DN
atAF2, a member of the plant-specific NAC-domain transcription factor family, is highly induced in leaves at a wound site and is responsive to the wound-related phytohormones methyl jasmonate and salicylic acid, but not to abscisic acid. Overexpression of atAF2 leads to an increased biomass and yellowing of the leaves, but there is no obvious phenotype in two independent atAF2 T-DNA insertion lines. at the transcriptome level, atAF2 overexpression resulted in repression of a number of pathogenesis-related proteins. Conversely, four of these pathogenesis-related transcripts were increased in both atAF2 knock-out lines. atAF2 overexpressing plants showed a higher susceptibility to the soil-borne fungal pathogen Fusarium oxysporum. Our results indicate that atAF2 functions as a repressor of pathogenesis-related proteins in Arabidopsis
Authors: Liming Lai and Xijin Ge
Collection: Literature
